Reaction: 3-Amino-2-oxopropyl phosphate + 1-deoxy-D-xylulose 5-phosphate = pyridoxine 5'-phosphate + phosphate + 2 H2O
Not balanced or not checked.
Compounds:
- 3-Amino-2-oxopropyl phosphate (MNXM1091747; biggM:3a2oprop)
- 1-deoxy-D-xylulose 5-phosphate (MNXM622; chebi:57792), C5H9O7P, charge -2, SMILES CC(=O)[C@@H](O)[C@H](O)COP(=O)([O-])[O-]
- pyridoxine 5'-phosphate (MNXM454; chebi:58589), C8H10NO6P, charge -2, SMILES CC1=C(O)C(CO)=C(COP(=O)([O-])[O-])C=N1
- phosphate (MNXM9; chebi:43474), HO4P, charge -2, SMILES [H]OP(=O)([O-])[O-]
- H2O (WATER; mnx:WATER), H2O, charge 0, SMILES [H]O[H]

The same reaction in each source database:
- BiGG: H+ + 2 H2O H2O + Pyridoxine 5'-phosphate + Phosphate = 1-deoxy-D-xylulose 5-phosphate + 3-Amino-2-oxopropyl phosphate

Names: Pyrodoxine-5-phosphate synthase

Source identifiers: BiGG PDX5PSc
MetaNetX MNXR160478
